The glutamine transaminase – omega-amidase (glutaminase II) pathway for the metabolism of L-glutamine
α-Ketoglutaramate: An overlooked metabolite of glutamine and a biomarker for hepatic encephalopathy and inborn errors of the urea cycle. Arthur J. L. Cooper, et al. Metab Brain Dis. ;29(4):991-1006. PMC4020999, Fig. 1

The glutamine transaminase – ω-amidase (glutaminase II) pathway for the metabolism of L-glutamine. GTK, glutamine transaminase K; GTL, glutamine transaminase L. Modified from to highlight α-ketoglutaramate (KGM) and its cyclic lactam (purple).
